Biosynthesis of tacrolimus in Streptomyces sp. MA6548

Organism: Streptomyces sp. MA6548 (NCBI taxon 82632)
Biosynthetic class: NRPS, Type I
Locus: AF082100.1
Annotation: completeness unknown, quality questionable.

Compounds
tacrolimus: C44H69NO12, 803.4820 Da; SMILES [H][C@]1(CC[C@@H](O)[C@@H](C1)OC)\C=C(/C)[C@@H]1OC(=O)[C@]2([H])CCCCN2C(=O)C(=O)[C@]2(O)O[C@@]([H])([C@H](C[C@H]2C)OC)[C@H](C[C@@H](C)C\C(C)=C\[C@@H](CC=C)C(=O)C[C@H](O)[C@H]1C)OC; bioactivity: immunosuppressive; database ids npatlas:NPA019402

Genes, in cluster order
fkbP (AAC68816.1; 1504 aa, - strand): FK506 peptide synthetase. predicted role: biosynthetic; domain order Condensation_LCL - AMP-binding - PCP - Condensation_LCL
fkbO (AAC68817.1; 332 aa, - strand): FK506 oxidase
fkbB (AAC68815.1; 7576 aa, + strand): FK506 polyketide synthase. predicted role: biosynthetic; domain order CAL_domain - PKS_ER - PKS_PP - PKS_KS(Modular-KS) - PKS_AT - PKS_DH - PKS_KR - ACP - PKS_KS(Modular-KS) - PKS_AT - PKS_DH - PKS_KR - ACP - PKS_KS(Modular-KS) - PKS_AT - PKS_DH - PKS_KR - ACP - PKS_KS(Modular-KS) - PKS_AT - PKS_DH - ACP

Assembly line
Module Unk01 on fkbP (NRPS type1): adenylation selecting pipecolic acid

References: PMID 9780228